CDON+PTCH1
Organism: Homo sapiens
Identifier: complex of Q13635_Q4KMG0

Regulation collected from pathway and interaction resources:
Signalling regulators without a cited paper, each acts on CDON+PTCH1: DHH, IHH, SHH [CellPhoneDB]

Intercellular roles and location: adhesion, cell adhesion, cell surface, extracellular, plasma membrane, plasma membrane transmembrane, receptor, transmembrane